TANK
Type: protein
Organism: Homo sapiens
Identifier: Q92844
Protein name: TRAF family member-associated NF-kappa-B activator

Targets:
1. TANK down-regulates the activity of TRAF2 by binding. PMID 10759890
2. TANK up-regulates the activity of DUSP14 by ubiquitination. PMID 26521044